BMP6 (bone morphogenetic protein 6)
Signalling relations curated in SPIKE. Organism: Homo sapiens.

- Member of: BMPs (family)